MNXR182232: methylsterol monooxygenase

Reaction: 3 NADH (MNXM10) + 2 H(+) (MNXM1) + 4,4-dimethyl-5alpha-cholest-7-en-3beta-ol (MNXM728180) + 3 O2 (MNXM735438) = 4alpha-carboxy-4beta-methyl-5alpha-cholest-7-ene-3beta-ol (MNXM740839) + 3 NAD(+) (MNXM8) + 4 H2O (WATER)
Mass and charge balanced.
EC numbers: 1.14.13.72 (Transferred entry: 1.14.18.9)

The same reaction in each source database:
- ModelSEED rxn37185 (methylsterol monooxygenase; RXN-13188.c.metaexp.NAD_NADH): 3 NADH + 3 O2 + 2 H+ + 4,4-Dimethyl-5alpha-cholest-7-en-3beta-ol = 4 H2O + 3 NAD + 3beta-Hydroxy-4beta-methyl-5alpha-cholest-7-ene-4alpha-carboxylate
